Organism: Homo sapiens

Complexes listed under this subunit:
DRIP78-PHLP complex: [this subunit], DNAJC14 [CORUM, Compleat; PMID 17363375]

Subunit: PDCL